rptpt12
Organism: Homo sapiens
Source: HPMR, functional category of intercellular communication
Parent category: receptor

Members (2):
- PTPRM, PTPRT